Text mining of the figure suggests these Homo sapiens genes: CDH1, NKD2, GSK3B, CCND1, EGFR, LRP6, LRP5

Caption: Cross talk of the Wnt/β-catenin pathway with the epidermal growth factor receptor (EGFR) and fibroblast growth factor (FGF) pathways in hepatitis C virus (HCV)-related hepatocellular carcinoma. HCV promotes Wnt signaling as well as the EGFR and FGF pathways. The the Wnt/β-catenin and EGFR pathways activate each other. Binding of Wnt ligands with frizzled (FZD) receptors transactivates EGFR signaling by matrix metalloproteinase (MMP)-mediated release of soluble EGFR ligands. EGFR signaling transactivates Wnt/β-catenin signaling through the phosphoinositide 3-kinase (PI3K)/Akt and Ras/Raf/mitogen-activated protein kinase kinase (MEK)/extracellular-signal-regulated kinase (Erk) pathways but also by releasing β-catenin from β-catenin–E-cadherin complexes as a result of Tyr654 phosphorylation. Activated β-catenin forms heterodimers with EGFR and in turn promotes the EGFR pathway. On the other hand, Wnt signaling stimulates FGF signaling by inducing FGF18 and FGF20 ligand expression. In turn, the association of FGF19 with FGFR leads to the release of β-catenin from the β-catenin–E-cadherin complexes. FGF2 signaling inhibits glycogen synthase kinase 3β (GSK3β) activity through the PI3K/Akt and Ras/Raf/MEK/Erk pathways. Activated Src homology region 2 domain containing phosphatase 2 (SHP2) in the PI3K/Akt pathway and the Ras/Raf/MEK/Erk pathway dephosphorylates parafibromin, which acquires the ability to bind β-catenin stably, overriding the repression effect on CYCLIND1 and MYC expression and triggering downstream signaling
Paper: Action and function of Wnt/β-catenin signaling in the progression from chronic hepatitis C to hepatocellular carcinoma. Wenhui Wang, et al. J Gastroenterol. 2017;52(4):419-431. PMC5357489, Fig. 3
Pathway figure: Cross talk of the Wnt/Beta-catenin pathway with the epidermal growth factor receptor (EGFR) and fibroblast growth factor (FGF) pathways in hepatitis C virus (HCV)-related hepatocellular carcinoma
